Rph3al (MGI:MGI:1923492)
Organism: Mus musculus
Type: Gene Ontology causal activity model

Annotated activities:
- Rph3al acts causally upstream of or within regulation of calcium ion-dependent exocytosis [mutant phenotype: PMID 15159548]
- Rph3al acts causally upstream of or within glucose homeostasis [mutant phenotype: PMID 15159548]
- Rph3al acts causally upstream of or within negative regulation of G protein-coupled receptor signaling pathway [mutant phenotype: PMID 15159548]
- Rph3al has protein binding; input Rab3d [physical interaction: PMID 12578829]
- Rph3al has protein binding; input Rab8a [physical interaction: PMID 12578829]
- Rph3al has protein binding; input Rab3c [physical interaction: PMID 12578829, PMID 15159548]
- Rph3al has protein binding; input Rab3a [physical interaction: PMID 15159548]
- Rph3al has protein binding; input Rab3b [physical interaction: PMID 12578829]
- Rph3al has protein binding; input Rab27b [physical interaction: PMID 12578829]
- Rph3al has protein binding; input Rab27a [physical interaction: PMID 12578829]